miRNA targets in ECM and membrane receptors
Organism: Homo sapiens. WikiPathways WP2911.
Classified as: regulatory pathway; cell-extracellular matrix signaling pathway

Based on the KEGG ECM-receptor interactions pathway (hsa04512), a depiction a plausible mechanism, where miRNAs regulate components of both extracellular matrix (top panel) and transmembrane receptors (bottom panel) to mediate cell-to-cell communications. 

Proteins on this pathway have targeted assays available via the CPTAC Assay Portal.

How the pathway is wired (the order is not curated; it follows the arrows of the diagram):
1. (mir-30c-1 (MIR30C1), mir-30c-2 (MIR30C2)) -| COL3A1
2. (mir-30c-1 (MIR30C1), mir-30c-2 (MIR30C2)) -| THBS2
3. (mir-92a-1, MIR92A2) -| FN1
4. mir-200c-5p (MIR200C) -| COL4A2
5. mir-200c-5p (MIR200C) -| COL4A1
6. mir-200c-5p (MIR200C) -| COL5A3
7. mir-200c-5p (MIR200C) -| COL6A1
8. mir-200b-3p (MIR200B) -| COL6A1
9. mir-200b-3p (MIR200B) -| COL1A2
10. mir-141-5p (MIR141) -| THBS2
11. mir-141-5p (MIR141) -| COL4A2
12. mir-141-5p (MIR141) -| COL6A1
13. mir-200a-5p (MIR200A) -| COL6A1
14. mir-200a-5p (MIR200A) -| COL1A2
15. mir-200a-5p (MIR200A) -| COL6A3
16. mir-200a-5p (MIR200A) -| COL5A1
17. mir-25-3p (MIR25) -| COL6A3
18. mir-25-3p (MIR25) -| COL5A1
19. mir-589-5p (MIR589) -| TNXB
20. mir-141-3p (MIR141) -| THBS1
21. mir-148b-3p (MIR148B) -| COL4A2
22. mir-148b-3p (MIR148B) -| COL5A2
23. mir-148b-3p (MIR148B) -| COL6A3
24. mir-148b-3p (MIR148B) -| COL5A1
25. mir-200c-3p (MIR200C) -| THBS2
26. mir-200c-3p (MIR200C) -| COL4A2
27. mir-200c-3p (MIR200C) -| COL4A1
28. mir-200c-3p (MIR200C) -| COL5A3
29. mir-200c-3p (MIR200C) -| COL6A1
30. mir-200b-5p (MIR200B) -| COL6A1
31. mir-200b-5p (MIR200B) -| COL6A2
32. mir-200b-5p (MIR200B) -| COL1A2
33. mir-429 (MIR429) -| COL1A2
34. mir-429 (MIR429) -| COL5A1
35. mir-30d-3p (MIR30D) -| LAMA4
36. mir-30d-3p (MIR30D) -| THBS2
37. mir-29c-5p -| THBS2
38. mir-532-5p (MIR532) -| COL5A1
39. (mir-548d-1 (MIR548AA1), mir548d-2 (MIR548AA2)) -| LAMB2
40. mir-30b-5p (MIR30B) -| LAMC1
41. MIR7-1 -| SDC2
42. mir-30e-5p (MIR30E) -| ITGB5
43. mir-15b-3p (MIR15B) -| ITGA1
44. mir-107 (MIR107) -| ITGB6
45. mir-219-1-3p (MIR219A1) -| ITGA11

Members (45): MIR7-1, LAMA4, SDC2, MIR30C1, MIR30D, COL3A1, THBS2, COL4A2, COL4A1, COL5A3, COL6A1, COL6A2, COL1A2, COL5A2, COL6A3, COL5A1, TNXB, LAMB2, THBS1, LAMC1, FN1, MIR30C2, mir-29c-5p, MIR141, MIR148B, MIR200A, MIR25, MIR532, MIR589, MIR548AA1, MIR548AA2, MIR30B, mir-92a-1, MIR92A2, MIR200C, ITGB6, ITGB5, ITGA11, ITGA1, MIR107, MIR30E, MIR219A1, MIR15B, MIR200B, MIR429

Diagram labels: Extracellular matrix; Legend; Predicted inhibition of protein expression by miRNA; Extracellular proteins; Transmembrane receptors; Cytoplasm
References:
- Li Y et al. (2014) Potential microRNA-mediated oncogenic intercellular communication revealed by pan-cancer analysis. Sci Rep. PMID 25403569